Reactions and enzymes of one metabolic pathway
- 2-hydroxy-3-oxopropionate reductase (EC 1.1.1.60) [Escherichia coli K-12 garR, glxR]: D-glycerate + NADP+ = 2-hydroxy-3-oxopropanoate + NADPH + H+
   note: NAD+ (see R01745); natural substrates
   ids: KEGG R01747; MetaCyc TSA-REDUCT-RXN; BRENDA BR29324
- 2-hydroxy-3-oxopropionate reductase (EC 1.1.1.60) [Escherichia coli K-12 garR, glxR]: D-glycerate + NAD+ = 2-hydroxy-3-oxopropanoate + NADH + H+
   note: NADP+ (see R01747); natural substrates
   ids: KEGG R01745; MetaCyc RXN0-5289,TSA-REDUCT-RXN_WOP; SABIO-RK 436; BRENDA BR29324_WOP
- glycerate 2-kinase (EC 2.7.1.165) [Escherichia coli K-12 garK]: ATP + D-glycerate = ADP + 2-phospho-D-glycerate
   note: natural substrates
   ids: KEGG R08572; MetaCyc GKI-RXN; SABIO-RK 11393; BRENDA BR48991
- glucarate dehydratase (EC 4.2.1.40) [Escherichia coli K-12 gudD; Bacillus subtilis subsp. subtilis str. 168 gudD]: D-glucarate = 5-dehydro-4-deoxy-D-glucarate + H2O
   note: natural substrates
   ids: KEGG R02752; MetaCyc GLUCARDEHYDRA-RXN; SABIO-RK 2632; BRENDA BR3394
- 2-dehydro-3-deoxyglucarate aldolase (EC 4.1.2.20) [Escherichia coli K-12 garL]: 5-dehydro-4-deoxy-D-glucarate = pyruvate + tartronate semialdehyde
   note: natural substrates
   ids: KEGG R02754; MetaCyc KDGALDOL-RXN; SABIO-RK 2633; BRENDA BS1714
Gene names in square brackets are Swiss-Prot proteins with that EC number.

Pathway: D-glucarate degradation I (MetaCyc pathway; reactions matched in BKMS-react)